2,4,5-trioxoimidazolidine (cpd24435) in ModelSEED biochemistry

formula C3HN2O3, charge -1, mass 114.0; SMILES O=C1[N-]C(=O)C(=O)N1; InChIKey ZFLIKDUSUDBGCD-UHFFFAOYSA-M

Synonyms: Parabanic Acid; parabanate; parabanic acid

MetaCyc CPD-3685

Formed in:
- 2,4,5-trioxoimidazolidine [inside] <=> 2,4,5-trioxoimidazolidine [outside] (rxn39208)